Ligand: GJC3
Organism: Homo sapiens
Protein name: Gap junction gamma-3 protein

Receptors in cell-cell communication lists:
GJC3 (Gap junction gamma-3 protein): listed by NeuronChatDB; Gap junction protein